tRNA Charging in Escherichia coli SE11
Subsystem of iECSE_1348, a genome-scale metabolic model of Escherichia coli SE11. It holds 22 reactions and 23 genes.

1. Alanyl-tRNA synthetase (ALATRS), EC 6.1.1.7
   L-Alanine + ATP + TRNA(Ala) => L-Alanyl-tRNA(Ala) + AMP + Diphosphate  (cytosol)
   Genes: ECSE_2945

2. Arginyl-tRNA synthetase (ARGTRS), EC 6.1.1.19
   L-Arginine + ATP + TRNA(Arg) => AMP + L-Arginyl-tRNA(Arg) + Diphosphate  (cytosol)
   Genes: ECSE_2111

3. Asparaginyl-tRNA synthetase (ASNTRS), EC 6.1.1.22
   L-Asparagine + ATP + TRNA Asn => AMP + L-Asparaginyl-tRNA(Asn) + Diphosphate  (cytosol)
   Genes: ECSE_0990

4. Aspartyl-tRNA synthetase (ASPTRS), EC 6.1.1.12, 6.1.1.23
   L-Aspartate + ATP + TRNA(Asp) => AMP + L-Aspartyl-tRNA(Asp) + Diphosphate  (cytosol)
   Genes: ECSE_2042

5. Cysteinyl-tRNA synthetase (CYSTRS), EC 6.1.1.16, 6.1.1.15
   ATP + L-Cysteine + TRNA(Cys) => AMP + L-Cysteinyl-tRNA(Cys) + Diphosphate  (cytosol)
   Genes: ECSE_0551

6. Glutaminyl-tRNA synthetase (GLNTRS), EC 6.1.1.18
   ATP + L-Glutamine + TRNA(Gln) => AMP + L-Glutaminyl-tRNA(Gln) + Diphosphate  (cytosol)
   Genes: ECSE_0741

7. Glycyl-tRNA synthetase (GLYTRS), EC 6.1.1.14
   ATP + Glycine + TRNA(Gly) => AMP + Glycyl-tRNA(Gly) + Diphosphate  (cytosol)
   Genes: ECSE_3832 and ECSE_3833

8. Histidyl-tRNA synthetase (HISTRS), EC 6.1.1.21
   ATP + L-Histidine + TRNA(His) => AMP + L-Histidyl-tRNA(His) + Diphosphate  (cytosol)
   Genes: ECSE_2800

9. Isoleucyl-tRNA synthetase (ILETRS), EC 6.1.1.5
   ATP + L-Isoleucine + TRNA(Ile) => AMP + L-Isoleucyl-tRNA(Ile) + Diphosphate  (cytosol)
   Genes: ECSE_0024

10. Leucyl-tRNA synthetase (LEUTRS), EC 6.1.1.4
   ATP + L-Leucine + TRNA(Leu) => AMP + L-Leucyl-tRNA(Leu) + Diphosphate  (cytosol)
   Genes: ECSE_0711

11. Lysyl-tRNA synthetase (LYSTRS), EC 6.1.1.6
   ATP + L-Lysine + TRNA(Lys) => AMP + L-Lysine-tRNA (Lys) + Diphosphate  (cytosol)
   Genes: ECSE_3153

12. Methionyl-tRNA synthetase (METTRS), EC 6.1.1.10
   ATP + L-Methionine + TRNA(Met) => AMP + L-Methionyl-tRNA (Met) + Diphosphate  (cytosol)
   Genes: ECSE_2383

13. Methionyl-tRNA formyltransferase (FMETTRS), EC 2.1.2.9
   10-Formyltetrahydrofolate + L-Methionyl-tRNA (Met) => N-Formylmethionyl-tRNA + H+ + 5,6,7,8-Tetrahydrofolate  (cytosol)
   Genes: ECSE_3562

14. Phenylalanyl-tRNA synthetase (PHETRS), EC 6.1.1.20
   ATP + L-Phenylalanine + TRNA(Phe) => AMP + L-Phenylalanyl-tRNA(Phe) + Diphosphate  (cytosol)
   Genes: ECSE_1882 and ECSE_1883

15. Prolyl-tRNA synthetase (PROTRS), EC 6.1.1.15
   ATP + L-Proline + TRNA(Pro) => AMP + Diphosphate + L-Prolyl-tRNA(Pro)  (cytosol)
   Genes: ECSE_0196

16. Seryl-tRNA synthetase (SERTRS), EC 6.1.1.11
   ATP + L-Serine + TRNA(Ser) => AMP + Diphosphate + L-Seryl-tRNA(Ser)  (cytosol)
   Genes: ECSE_0951

17. Seryl-tRNA synthetase (selenocystein) (SERTRS2), EC 6.1.1.11
   ATP + L-Serine + TRNA(SeCys) => AMP + Diphosphate + L-Seryl-tRNA(Sec)  (cytosol)
   Genes: ECSE_0951

18. Selenocysteine synthase (SELCYSS), EC 2.9.1.1
   Selenophosphate + L-Seryl-tRNA(Sec) => H+ + Phosphate + L-Selenocysteinyl-tRNA(Sec)  (cytosol)
   Genes: ECSE_3868

19. Threonyl-tRNA synthetase (THRTRS), EC 6.1.1.3
   ATP + L-Threonine + TRNA(Thr) => AMP + Diphosphate + L-Threonyl-tRNA(Thr)  (cytosol)
   Genes: ECSE_1887

20. Tyrosyl-tRNA synthetase (TYRTRS), EC 6.1.1.1
   ATP + TRNA(Tyr) + L-Tyrosine => AMP + Diphosphate + L-Tyrosyl-tRNA(Tyr)  (cytosol)
   Genes: ECSE_1760

21. Valyl-tRNA synthetase (VALTRS), EC 6.1.1.9
   ATP + TRNA(Val) + L-Valine => AMP + Diphosphate + L-Valyl-tRNA(Val)  (cytosol)
   Genes: ECSE_4564

22. Tryptophanyl-tRNA synthetase (TRPTRS), EC 6.1.1.2
   ATP + TRNA(Trp) + L-Tryptophan => AMP + Diphosphate + L-Tryptophanyl-tRNA(Trp)  (cytosol)
   Genes: ECSE_3645

Genes: ECSE_2945, ECSE_2111, ECSE_0990, ECSE_2042, ECSE_0551, ECSE_3562, ECSE_0741, ECSE_3832, ECSE_3833, ECSE_2800, ECSE_0024, ECSE_0711, ECSE_3153, ECSE_2383, ECSE_1882, ECSE_1883, ECSE_0196, ECSE_3868, ECSE_0951, ECSE_1887, ECSE_1760, ECSE_4564, ECSE_3645